Pathway figure: Kisspeptin-54 attenuates oxidative stress and neuronal apoptosis in early brain injury after subarachnoid hemorrhage in rats via GPR54/ARRB2/AKT/GSK3B signaling pathway
Paper: Kisspeptin-54 attenuates oxidative stress and neuronal apoptosis in early brain injury after subarachnoid hemorrhage in rats via GPR54/ARRB2/AKT/GSK3β signaling pathway. Yi Huang, et al. Free Radic Biol Med. ;171:99-111. PMC8388553, F9
Candidate Homo sapiens genes, from OCR of the figure and alias matching: ARRB2, GSK3B, BCL2, BAX

Caption: The graphic abstract. The KP54 attenuated oxidative stress and neuronal apoptosis via the activation of GPR54/ARRB2/PI3K/AKT/GSK3β signaling pathway after SAH.
